microRNA: hsa-miR-708-5p
Species: Homo sapiens
Database: DIANA-TarBase

Experimentally supported targets (117):
ENTPD4, DDX6, SLF1, MKLN1, RNF128, UBN2, BLMH, SSRP1, COL6A2, QPCTL, LENG8, EIF2AK3, NSD1, TRAF5, NAP1L1, RNPEPL1, PRRC2B, WTAP, TNPO1, GABPB2, MYH9, GATM, GNG12, DYNC1LI2, VPS8,
NNT, H1-5, IQGAP1, GNG2, SOBP, WNK1, C5orf63, ZFP36L2, ZDHHC18, RNF24, KAT8, APEX1, HIVEP2, AHNAK, PGM1, YWHAH, GTF2F2, APMAP, ATP9A, DUSP8, TSC22D1, AVL9, EEIG1, AASDHPPT, GPR107,
KCNH2, XPO1, FARSA, NFE2L2, TENM4, NSUN7, CDC25B, RAB32, CPE, ST14, DSP, IP6K2, PHLDB2, AP2A1, SLC22A23, CHP1, BCL9, OAZ2, LNPEP, COL6A1, TMBIM6, AAR2, HCN2, UBA6, KCNK17,
ACLY, MRPS16, KAT7, SRRM2, RBPJ, SDCBP, MACF1, LSM8, EFNA5, ACTR2, FOXJ3, POLA1, TATDN2, CNOT1, TRIO, NRBP1, COL1A1, CSF3, APOOL, NOTCH3, SLC39A14, DDR1, ATG9A, NFYC, TXLNA,
PLPPR4, BIRC5, GLYR1, ADAM9, SPARC, PWP1, MOCS3, PUDP, NUFIP2, SNX29, MAP3K9, ZCCHC10, G3BP1, PPIF, ZXDB, FTL, EMILIN2
